ModelSEED biochemistry: compounds

estriol-16-alpha-glucuronide (cpd27004): formula C24H31O8, charge -1, mass 448.0; SMILES CC12CCC3c4ccc(OC5CC(O)C(O)C(C(=O)[O-])O5)cc4CCC3C1CC(O)C2O; InChIKey LPORNVIOWAWYPL-UHFFFAOYSA-M; synonyms estriol-16a-glucuronide; MetaCyc ESTRIOL-16A-GLUCURONIDE
ethacrynate (cpd27007): formula C13H11Cl2O4, charge -1, mass 302.0; SMILES C=C(CC)C(=O)c1ccc(OCC(=O)[O-])c(Cl)c1Cl; InChIKey AVOLMBLBETYQHX-UHFFFAOYSA-M; synonyms ethacrynic acid; MetaCyc ETHACRYNATE
ethyl-2-methylacetoacetate (cpd27008): formula C7H12O3, charge 0, mass 144.0; SMILES CCOC(=O)[C@H](C)C(C)=O; InChIKey FNENWZWNOPCZGK-RXMQYKEDSA-N; MetaCyc ETHYL-2-METHYLACETOACETATE; reaction: NADPH + H+ + ethyl-2-methylacetoacetate <=> NADP + ethyl-(2R)-methyl-(3S)-hydroxybutanoate (rxn25994)
ethyl-(2R)-methyl-(3S)-hydroxybutanoate (cpd27009): formula C7H14O3, charge 0, mass 146.0; SMILES CCOC(=O)[C@H](C)[C@H](C)O; InChIKey BZFWGBFTIQSEBN-RITPCOANSA-N; MetaCyc ETHYL-2R-METHYL-3S-HYDROXYBUTANOATE; reaction: NADPH + H+ + ethyl-2-methylacetoacetate <=> NADP + ethyl-(2R)-methyl-(3S)-hydroxybutanoate (rxn25994)
ethylacetimidate (cpd27010): formula C4H10NO, charge 1, mass 87.0; SMILES CCOC(C)=[NH2+]; InChIKey JMIAPORGEDIDLT-UHFFFAOYSA-O; MetaCyc ETHYLACETIMIDATE
Elemental-Sulfur (cpd27013): formula S, charge 0; SMILES [S]; InChIKey NINIDFKCEFEMDL-UHFFFAOYSA-N; synonyms 16S; Elemental sulfur; Intracellular-Sulfur; S; S0; S8; Schwefel; Sulfur; KEGG C00087; MetaCyc Elemental-Sulfur, Intracellular-Sulfur; ChEBI 26833; BiGG s; obsolete
Elemental-selenium (cpd27014): formula Se, charge 0; SMILES [Se]; InChIKey BUGBHKTXTAQXES-UHFFFAOYSA-N; synonyms Se0; Selenium; elemental selenium; selenium; KEGG C01529; MetaCyc Elemental-selenium; obsolete
Elongation-factor-2 (cpd27015): synonyms EF2; archaeal elongation factor 2; eEF-2; eEF2; elongation factor 2; eukaryotic elongation factor 2; translation elongation factor 2; MetaCyc Elongation-factor-2; reaction: ATP + Elongation-factor-2 <=> ADP + Elongation-factor-2-P (rxn17688)
Elongation-factor-2-P (cpd27016): synonyms elongation-factor 2 phosphate; phosphorylated elongation-factor 2; MetaCyc Elongation-factor-2-P; reaction: ATP + Elongation-factor-2 <=> ADP + Elongation-factor-2-P (rxn17688)
Elongation-tRNAmet (cpd27017): formula C9H11N3O11P2R2, charge -2; SMILES *OP(=O)([O-])OC[C@H]1O[C@@H](n2ccc(N)nc2=O)[C@H](O)[C@@H]1OP(=O)([O-])O*; MetaCyc Elongation-tRNAmet; reaction: H2O + ATP + Acetyl-CoA + Elongation-tRNAmet <=> ADP + Phosphate + CoA + H+ + Elongator-tRNAMet-acetylcytidine (rxn26343)
Enones (cpd27019): formula C4H2OR4, charge 0; SMILES *CC(=O)C(*)=C(*)*; synonyms an enone; MetaCyc Enones; reaction: NADPH + H+ + Enones <=> NADP + LONG-CHAIN-KETONE (rxn22729)
epsilon-acetyl-CoA (cpd27022): formula C25H34N7O17P3S, charge -4, mass 833.0; SMILES CC(=O)SCCNC(=O)CCNC(=O)[C@H](O)C(C)(C)COP(=O)([O-])OP(=O)([O-])OC[C@H]1O[C@@H](n2cnc3c2ncn2ccnc32)[C@H](O)[C@@H]1OP(=O)([O-])[O-]; InChIKey SNRKTRBYJRLFIS-DJVIHCHSSA-J; MetaCyc Epsilon-Acetyl-CoA
FAD stem group (cpd27023): formula C15H25N6O13P2, charge 0, mass 559.342; MetaCyc FAD-STEM-GROUP
Fe+4 (cpd27025): formula Fe, charge 4, mass 56.0; SMILES [Fe+4]; InChIKey SGGMZBKLQLBBLK-UHFFFAOYSA-N; synonyms FeIV; iron(IV); MetaCyc FE+4
FERREDOXIN-MONOMER (cpd27026): MetaCyc FERREDOXIN-MONOMER; reaction: O2 + Progesterone + FERREDOXIN-MONOMER <=> H2O + 15beta-Hydroxyprogesterone + OX-FERREDOXIN (rxn21568)
FERRICYTOCHROME-B1 (cpd27028): synonyms a ferricytochrome  b1; cytochrome  b1 oxidized; oxidized cytochrome b1; MetaCyc FERRICYTOCHROME-B1; reaction: Formate + FERRICYTOCHROME-B1 <=> CO2 + FERROCYTOCHROME-B1 (rxn19716)
FERROCYTOCHROME-B1 (cpd27030): synonyms a ferrocytochrome  b1; cytochrome  b1 reduced; reduced cytochrome  b1; MetaCyc FERROCYTOCHROME-B1; reaction: Formate + FERRICYTOCHROME-B1 <=> CO2 + FERROCYTOCHROME-B1 (rxn19716)
flavonol-3-O-L-rhamnosylglucoside (cpd27034): formula C27H32O15, charge 0, mass 596.0; SMILES C[C@@H]1O[C@@H](OC[C@H]2O[C@@H](O[C@@H]3C(=O)c4ccc(O)cc4O[C@@H]3c3ccc(O)c(O)c3)[C@H](O)[C@@H](O)[C@H]2O)[C@H](O)[C@H](O)[C@H]1O; InChIKey GBPHSZXQDOPTCQ-HLKULVSNSA-N; MetaCyc FLAVONOL-3-O-L-RHAMNOSYLGLUCOSIDE
2-fluoro-L-erythro-citrate (cpd27035): formula C6H4FO7, charge -3, mass 210.0; SMILES O=C([O-])CC(O)(C(=O)[O-])C(F)C(=O)[O-]; InChIKey DGXLYHAWEBCTRU-UHFFFAOYSA-K; synonyms 2-fluorocitrate; citric acid, fluoro-; erythrofluorocitrate (isomer); fluorocitrate; MetaCyc FLUORO-CITRATE
2-amino-5-(fluoromethyl)pyrrolo[2,3-d]pyrimidin-4 (3H)-one (cpd27036): formula C7H7FN4O, charge 0, mass 182.0; SMILES Nc1nc2[nH]cc(CF)c2c(=O)[nH]1; InChIKey GMJGIBLQISWZMU-UHFFFAOYSA-N; synonyms FMPP; MetaCyc FMPP
formycin A (cpd27037): formula C10H15N5O4, charge 0, mass 269.0; SMILES Nc1ncnc2c1NNC2[C@H]1O[C@@H](CO)[C@H](O)[C@@H]1O; InChIKey SIVHFRZJFCASNV-JPWDWCJRSA-N; MetaCyc FORMYCIN-A
N-formylmethanofuran (cpd27038): formula C35H39N4O16, charge -5, mass 776.0; SMILES O=CNCc1cc(COc2ccc(CCNC(=O)CC[C@H](NC(=O)CCC(NC(=O)CCC(C(=O)[O-])[C@@H](CCC(=O)[O-])C(=O)[O-])C(=O)[O-])C(=O)[O-])cc2)co1; InChIKey RGBIJPWAWLXPOC-DUGNHKKISA-I; synonyms formyl-MFR; formyl-methanofuran a; MetaCyc FORMYL-METHANOFURAN
FRU (cpd27040): formula C6H12O6, charge 0, mass 180.0; SMILES OC[C@H]1OC(O)(CO)[C@@H](O)[C@@H]1O; InChIKey RFSUNEUAIZKAJO-VRPWFDPXSA-N; synonyms keto-D-fructose; C10906; D-(-)-fructose; D-(-)-levulose; D-Fructose; D-arabino-Hexulose; D-fructofuranose; D-fructose; KEGG C00095, C10906; MetaCyc CPD-15382, FRU, Fructofuranose; ChEBI 37721, 48095; BiGG fru; obsolete
Fas-activated-ser-thre-protein (cpd27054): synonyms Fas-activated serine/threonine protein; MetaCyc Fas-activated-ser-thre-protein; reaction: ATP + Fas-activated-ser-thre-protein <=> ADP + Fas-activated-ser-thre-protein-P (rxn17695)
Fas-activated-ser-thre-protein-P (cpd27055): synonyms Fas-activated serine/threonine phosphoprotein; MetaCyc Fas-activated-ser-thre-protein-P; reaction: ATP + Fas-activated-ser-thre-protein <=> ADP + Fas-activated-ser-thre-protein-P (rxn17695)
Fatty-Acid-Anions (cpd27056): formula CHO2R, charge 0; SMILES *C(=O)O; MetaCyc Fatty-Acid-Anions; reaction: H2O + Lecithin <=> 2-Acylglycero-Phosphocholines + Fatty-Acid-Anions (rxn21083)
Fatty-Acid-Methyl-Esters (cpd27057): formula C3H5O2R, charge 0; SMILES *CC(=O)OC; MetaCyc Fatty-Acid-Methyl-Esters; reaction: S-Adenosyl-L-methionine + Fatty-Acids <=> S-Adenosyl-homocysteine + Fatty-Acid-Methyl-Esters (rxn19692)
Fatty-acid-ethyl-esters (cpd27061): formula C3H5O2R, charge 0; SMILES *C(=O)OCC; MetaCyc Fatty-acid-ethyl-esters; reaction: Ethanol + Fatty-Acyl-CoA <=> CoA + Fatty-acid-ethyl-esters (rxn23066)
Feruloyl-polysaccharides (cpd27067): formula C10H9O3R, charge 0; SMILES *C(=O)/C=C/c1ccc(O)c(OC)c1; synonyms a feruloyl-polysaccharide; MetaCyc Feruloyl-polysaccharides; reaction: H2O + Feruloyl-polysaccharides <=> 2 H+ + Ferulate + Polysaccharides (rxn17779)
Flavan-3-ols (cpd27072): formula C15H4O2R10, charge 0; SMILES *c1c(*)c(*)c([C@H]2Oc3c(*)c(*)c(*)c(*)c3C(*)C2O)c(*)c1*; synonyms a flavan-3-ol; MetaCyc Flavan-3-ols; reaction: Flavan-3-ols + 2 NAD-P-OR-NOP <=> H+ + Anthocyanidins + 2 NADH-P-OR-NOP (rxn17224)
Flavonol-3-B-D-Xylosyl-12-B-D-Glycoside (cpd27076): formula C26H23O12R5, charge 0; SMILES *c1cc(*)c2c(=O)c(O[C@@H]3OC(CO)C(O)C(O)C3O[C@@H]3OC[C@@H](O)[C@H](O)[C@H]3O)c(-c3cc(*)c(*)c(*)c3)oc2c1; synonyms a flavonol 3-[beta-D-xylosyl-(1->2)-beta-D-glycoside]; MetaCyc Flavonol-3-B-D-Xylosyl-12-B-D-Glycoside; reaction: UDP-xylose + Flavonol-3-O-Glycosides <=> UDP + H+ + Flavonol-3-B-D-Xylosyl-12-B-D-Glycoside (rxn17625)
Flavonol-3-O-6-O-Malonyl-B-D-Glu (cpd27077): formula C24H12O11R9, charge -1; SMILES *c1c(*)c(*)c(-c2oc3c(*)c(*)c(*)c(*)c3c(=O)c2O[C@@H]2O[C@H](COC(=O)CC(=O)[O-])[C@@H](O)[C@H](O)[C@H]2O)c(*)c1*; synonyms 4-oxo-2-phenyl-4H-chromen-3-yl 6-O-(carboxylatoacetyl)-beta-D-glucopyranoside; a flavonol 3-O-(6-O-malonyl-beta-D-glucoside); MetaCyc Flavonol-3-O-6-O-Malonyl-B-D-Glu; ChEBI 58034; reaction: Malonyl-CoA + Flavonol-3-O-B-D-Glucosides <=> CoA + Flavonol-3-O-6-O-Malonyl-B-D-Glu (rxn17450)
Flavonol-3-O-D-Glucosides (cpd27079): formula C21H15O8R5, charge 0; SMILES *c1cc(*)c2c(=O)c(O[C@@H]3O[C@H](CO)[C@@H](O)[C@H](O)[C@H]3O)c(-c3cc(*)c(*)c(*)c3)oc2c1; MetaCyc Flavonol-3-O-D-Glucosides; reaction: UDP-L-rhamnose + Flavonol-3-O-D-Glucosides <=> UDP + Flavonol-3-O-L-Rham-16-D-Glus (rxn17535)
Flavonol-3-O-Glycosides (cpd27080): formula C21H15O8R5, charge 0; SMILES *c1cc(*)c2c(=O)c(OC3OC(CO)C(O)C(O)C3O)c(-c3cc(*)c(*)c(*)c3)oc2c1; synonyms a flavonol 3-O-glycoside; MetaCyc Flavonol-3-O-Glycosides; reaction: UDP-xylose + Flavonol-3-O-Glycosides <=> UDP + H+ + Flavonol-3-B-D-Xylosyl-12-B-D-Glycoside (rxn17625)
Flavonone-rhamnosyl-glucosides (cpd27087): formula C27H32O12, charge 0; SMILES C[C@@H]1O[C@@H](O[C@H]2[C@H](Oc3ccc4c(c3)OC(c3ccccc3)CC4=O)O[C@H](CO)[C@@H](O)[C@@H]2O)[C@H](O)[C@H](O)[C@H]1O; InChIKey NGCDNNXVUMHGTD-UJZKHPIGSA-N; synonyms a flavanone 7-O-(alpha-L-rhamnosyl-(1,2)-beta-D-glucoside; a flavanone 7-O-[alpha-L-rhamnosyl-(1->2)]-beta-D-glucoside; MetaCyc Flavonone-rhamnosyl-glucosides; reaction: UDP-L-rhamnose + FLAVANONE-7-O-GLUCOSIDES <=> UDP + H+ + Flavonone-rhamnosyl-glucosides (rxn24030)
Formate-acetyltrans-glycine-radical (cpd27088): formula C2H3NOR2, charge 1; SMILES *[NH2+][CH]C(*)=O; synonyms -Gly(.)-; Gly radical; Gly(.); a [formate C acetyltransferase]-glycin -2-yl radical; glycin-2-yl radical residue; glycine radical residue; MetaCyc Formate-acetyltrans-glycine-radical; ChEBI 32722; reaction: S-Adenosyl-L-methionine + Formate-acetyltransferase-glycine + Reduced-flavodoxins <=> L-Methionine + H+ + 5'-Deoxyadenosine + Flavodoxins-Semiquinones + Formate-acetyltrans-glycine-radical (rxn27281)
Fructans (cpd27091): synonyms a fructan; MetaCyc Fructans
gamma-glutamyl-D-glutamate (cpd27098): formula C10H14N2O7, charge -2, mass 276.0; SMILES [NH3+][C@H](CCC(=O)N[C@H](CCC(=O)[O-])C(=O)[O-])C(=O)[O-]; InChIKey OWQDWQKWSLFFFR-PHDIDXHHSA-L; synonyms (2R)-2-{[(4R)-4-azaniumyl-4-carboxylatobutanoyl]amino}pentanedioate; 5-D-glutamyl-D-glutamate; D-gamma-Glu-D-Glu(2-); gamma-D-glutamyl-D-glutamate; MetaCyc GAMMA-GLUTAMYL-D-GLUTAMATE; ChEBI 71681; reaction: D-Glutamate + D-Glutamine <=> NH3 + gamma-glutamyl-D-glutamate (rxn19370)
GDP-D-galactose (cpd27099): formula C16H23N5O16P2, charge -2, mass 605.0; SMILES Nc1nc2c(ncn2[C@@H]2O[C@H](COP(=O)([O-])OP(=O)([O-])O[C@H]3O[C@H](CO)[C@H](O)[C@H](O)[C@H]3O)[C@@H](O)[C@H]2O)c(=O)[nH]1; InChIKey MVMSCBBUIHUTGJ-NRDKGJPRSA-L; synonyms GDP-galactose; MetaCyc GDP-GALACTOSE
L-glucono-1,4-lactone (cpd27102): formula C6H10O6, charge 0, mass 178.0; SMILES O=C1O[C@H]([C@H](O)CO)[C@H](O)[C@H]1O; InChIKey SXZYCXMUPBBULW-TXICZTDVSA-N; synonyms D-gluconate-gamma-lactone; D-gluconic-acid-gamma-lactone; D-glucono-1,4-lactone; D-glucono-gamma-lactone; gluconate-gamma-lactone; gluconic-acid-gamma-lactone; glucono-gamma-lactone; MetaCyc GLUCONOGAMMALACTONE
GLUCOSAMINE (cpd27103): formula C6H14NO5, charge 1, mass 179.0; SMILES [NH3+][C@H]1C(O)O[C@H](CO)[C@@H](O)[C@@H]1O; InChIKey MSWZFWKMSRAUBD-IVMDWMLBSA-O; synonyms 2-Amino-2-deoxy-D-glucose; 2-amino-2-deoxyglucose; 2-azaniumyl-2-deoxy-D-glucopyranose; Chitosamine; D-Glucosamine; D-glucosamine; GLUM; chitosamine; KEGG C00329; MetaCyc GLUCOSAMINE; ChEBI 58723; BiGG gam; obsolete
GLUCOSAMINYL-14-ETCETERA-MANNOSYL-R (cpd27105): formula C42H70N3O31R2, charge 0; SMILES **O[C@@H]1O[C@H](CO[C@H]2O[C@H](CO)[C@@H](O)[C@H](O)[C@@H]2O[C@@H]2O[C@H](CO)[C@@H](O)[C@H](O)[C@H]2NC(C)=O)[C@@H](O)[C@H](O[C@H]2O[C@H](CO)[C@@H](O[C@@H]3O[C@H](CO)[C@@H](O)[C@H](O)[C@H]3NC(C)=O)[C@H](O)[C@@H]2O[C@@H]2O[C@H](CO)[C@@H](O)[C@H](O)[C@H]2NC(C)=O)[C@@H]1O; MetaCyc GLUCOSAMINYL-14-ETCETERA-MANNOSYL-R; reaction: UDP-N-acetylglucosamine + GLUCOSAMINYL-ETCETERA-MANNOSYL-R <=> UDP + GLUCOSAMINYL-14-ETCETERA-MANNOSYL-R (rxn24492)